Zeaxanthin diglucoside biosynthesis: steps and enzymes across species

Class: Carotenoid biosynthesis. Curated in 2 organisms.

Members:
- Zeaxanthin glucosyltransferase (EC 2.4.1.276), 2 proteins: all-trans-zeaxanthin + 2 UDP-alpha-D-glucose = zeaxanthin bis(beta-D-glucoside) + 2 UDP + 2 H(+)
